Organism: Homo sapiens

Regulation collected from pathway and interaction resources:
- Signalling regulators without a cited paper, each acts on [this gene product]: CDK2 [PhosphoSite, iPTMnet]
- hsa-miR-326 targets the mRNA of [this gene product] [miRTarBase, ncRDeathDB; PMID 23869222, 27733214, 25760058]
- hsa-miR-139-3p targets the mRNA of [this gene product] [miRTarBase; PMID 27505862, 32626537]
- hsa-miR-192-5p targets the mRNA of [this gene product] [miRTarBase; PMID 26743688, 32648274]
- hsa-miR-139 targets the mRNA of [this gene product] [miRTarBase; PMID 34849026]
- hsa-miR-363-3p targets the mRNA of [this gene product] [miRTarBase; PMID 33077486]
- hsa-miR-646 targets the mRNA of [this gene product] [miRTarBase; PMID 25010867]
- Phosphorylation at Thr121 by CDK2 [PhosphoSite]
- Binding partners, no direction known: APP [HINT, InnateDB; PMID 21244100, 21832049]; PNO1 [HINT, HuRI, IntAct; PMID 29875412, 33208940, 33908345, 33961781, 36321656, 32296183]

Intercellular roles and location: intracellular

Target: NOB1
Identifier: Q9ULX3
Protein name: RNA-binding protein NOB1